A KEGG ortholog group

## Reactions catalysed
- Propanoyl-CoA + NADP+ <=> Propenoyl-CoA + NADPH + H+ (R00919)

## Pathways
- Propanoate metabolism (map00640)
- Metabolic pathways (map01100)
- Microbial metabolism in diverse environments (map01120)

## Modules
- Dimethylsulfoniopropionate (DMSP) degradation, cleavage pathway, DMSP => propionyl-CoA (M00993)

This ortholog is acrylyl-CoA reductase (NADPH).
KEGG ortholog K19745
Symbol: acuI
EC: 1.3.1.-

## Genes in model organisms
- Escherichia coli K-12 MG1655: yhdH
- Bacillus subtilis subsp. subtilis 168: yhfP
- Pseudomonas aeruginosa PAO1: PA1833

## Cross-references
- COG: COG0604

## References
- Todd JD et al. The Ruegeria pomeroyi acuI gene has a role in DMSP catabolism and resembles yhdH of E. coli and other bacteria in conferring resistance to acrylate. PLoS One 7:e35947 (2012) PMID:22563425
- Asao M and Alber BE. Acrylyl-coenzyme A reductase, an enzyme involved in the assimilation of 3-hydroxypropionate by Rhodobacter sphaeroides. J Bacteriol 195:4716-25 (2013) PMID:23955006
